HMGN5 (Homo sapiens): relations recorded in Comparative Toxicogenomics Database
Gene-to-gene relations here were derived automatically, often by joining two papers through a shared chemical. They need not mean that one gene acts on the other.

HMGN5 changes the state of PTK2 [PMID 28914995].
HMGN5 has its expression controlled by NOG [PMID 27188386].
HMGN5 is affected by 17beta-estradiol [PMID 22574217, 31614463]; 5-fluorouracil [PMID 16510598]; CGP 52608 [PMID 28238834]; Copper [PMID 20971185]; FR900359 [PMID 37730182]; Vincristine [PMID 23649840]; aflatoxin B1 [PMID 27153756]; all-trans-retinoic acid [PMID 33167477]; benzo[a]pyrene [PMID 27901495]; bisphenol A [PMID 31601247]; butanal [PMID 26079696]; cadmium atom [PMID 24376830, 35301059]; cyclosporin A [PMID 19770486, 20106945]; diethylstilbestrol [PMID 36621641]; disodium selenite [PMID 18175754]; diuron [PMID 35967413]; dorsomorphin [PMID 27188386]; ethyl methanesulfonate [PMID 23649840]; fulvestrant [PMID 31601247]; ochratoxin A [PMID 30559759]; pentanal [PMID 26079696]; perfluorooctane-1-sulfonic acid [PMID 27153767]; rifampicin [PMID 24552687]; silicon dioxide [PMID 25895662]; temozolomide [PMID 31758290].
HMGN5 is affected by thimerosal [PMID 27188386]; trichostatin A [PMID 27188386]; valproic acid [PMID 23179753, 25979313, 26272509, 27188386, 29154799]; vorinostat [PMID 27188386].
HMGN5 is in a complex with RORA.